EC 2.7.7.93: phosphonoformate cytidylyltransferase

Reaction catalysed:
- phosphonoformate + CTP = CMP-5'-phosphonoformate + diphosphate
Comments:
- The enzyme, characterized from the bacterium Streptomyces viridochromogenes, participates in the biosynthesis of the herbicide antibiotic bialaphos.
- The enzyme from the bacterium Kitasatospora phosalacinea participates in the biosynthesis of the related compound phosalacine.
- Both compounds contain the nonproteinogenic amino acid L-phosphinothricin that acts as a potent inhibitor of EC 6.3.1.2.
Class: Transferases (EC 2.-.-.-) > Transferring phosphorus-containing groups (EC 2.7.-.-) > Nucleotidyltransferases (EC 2.7.7.-)
Rhea reactions: phosphonoformate + CTP = CMP-5'-phosphonoformate + diphosphate (RHEA:49428)
Pathways recorded on its proteins:
- Secondary metabolite biosynthesis; bialaphos biosynthesis (1)

Swiss-Prot proteins (1 in 1 organisms):
- Streptomyces viridochromogenes (strain DSM 40736 / JCM 4977 / BCRC 1201 / Tue 494): phpF (Q5IW36)
